Pathway: isopentenyl diphosphate biosynthesis via DXP pathway
Organism: Cutibacterium acnes (strain DSM 16379 / KPA171202) (Propionibacterium acnes)

Class: Isoprenoid biosynthesis

Sub-pathway: isopentenyl diphosphate from 1-deoxy-D-xylulose 5-phosphate
Step 1 of 6: 1-deoxy-D-xylulose 5-phosphate reductoisomerase, gene dxr (PPA1510), UniProt Q6A7K8, EC 1.1.1.267
  1-deoxy-D-xylulose 5-phosphate + NADPH + H(+) => 2-C-methyl-D-erythritol 4-phosphate + NADP(+) [RHEA:13717]
  Cofactors: Mg(2+), Mn(2+)
  Function: Catalyzes the NADPH-dependent rearrangement and reduction of 1-deoxy-D-xylulose-5-phosphate (DXP) to 2-C-methyl-D-erythritol 4-phosphate (MEP).
  Evidence for the pathway: by sequence model
Step 2 of 6: 2-C-methyl-D-erythritol 4-phosphate cytidylyltransferase, gene ispD (PPA0353), UniProt Q6AAV8, EC 2.7.7.60
  2-C-methyl-D-erythritol 4-phosphate + CTP + H(+) = 4-CDP-2-C-methyl-D-erythritol + diphosphate [RHEA:13429]
  Evidence for the pathway: by sequence model
Step 3 of 6: 4-diphosphocytidyl-2-C-methyl-D-erythritol kinase, gene ispE (PPA0527), UniProt Q6AAD6, EC 2.7.1.148
  4-CDP-2-C-methyl-D-erythritol + ATP = 4-CDP-2-C-methyl-D-erythritol 2-phosphate + ADP + H(+) [RHEA:18437]
  Function: Catalyzes the phosphorylation of the position 2 hydroxy group of 4-diphosphocytidyl-2C-methyl-D-erythritol.
  Evidence for the pathway: by sequence model
Step 4 of 6: 2-C-methyl-D-erythritol 2,4-cyclodiphosphate synthase, gene ispF (PPA0354), UniProt Q6AAV7, EC 4.6.1.12
  4-CDP-2-C-methyl-D-erythritol 2-phosphate = 2-C-methyl-D-erythritol 2,4-cyclic diphosphate + CMP [RHEA:23864]
  Cofactors: a divalent metal cation
  Evidence for the pathway: by sequence model
Step 5 of 6: 4-hydroxy-3-methylbut-2-en-1-yl diphosphate synthase (flavodoxin), gene ispG (PPA1506), UniProt Q6A7L2, EC 1.17.7.3
  (2E)-4-hydroxy-3-methylbut-2-enyl diphosphate + oxidized [flavodoxin] + H2O + 2 H(+) = 2-C-methyl-D-erythritol 2,4-cyclic diphosphate + reduced [flavodoxin] [RHEA:43604]
  Cofactors: [4Fe-4S] cluster
  Evidence for the pathway: by sequence model
Step 6 of 6: 4-hydroxy-3-methylbut-2-enyl diphosphate reductase, gene ispH (PPA0572), UniProt Q6AA89, EC 1.17.7.4
  isopentenyl diphosphate + 2 oxidized [2Fe-2S]-[ferredoxin] + H2O = (2E)-4-hydroxy-3-methylbut-2-enyl diphosphate + 2 reduced [2Fe-2S]-[ferredoxin] + 2 H(+) [RHEA:24488]
  dimethylallyl diphosphate + 2 oxidized [2Fe-2S]-[ferredoxin] + H2O = (2E)-4-hydroxy-3-methylbut-2-enyl diphosphate + 2 reduced [2Fe-2S]-[ferredoxin] + 2 H(+) [RHEA:24825]
  Cofactors: [4Fe-4S] cluster
  Evidence for the pathway: by sequence model
